NCOR2 (nuclear receptor corepressor 2)
Homo sapiens, OmniPath curated transcription factor targets

Targets, with the resources that list them (6):
- AR (androgen receptor): CollecTRI, ExTRI, TRRUST; PMID 16373395, 19223455, 21720703, 22508987
- IGF1 (insulin like growth factor 1): CollecTRI, TRRUST; PMID 18193094
- MYCN (MYCN proto-oncogene, bHLH transcription factor): CollecTRI, TRRUST; PMID 21212796
- NR1I2 (nuclear receptor subfamily 1 group I member 2): CollecTRI, TRRUST; PMID 16219912
- PCK2 (phosphoenolpyruvate carboxykinase 2, mitochondrial): CollecTRI, TRRUST; PMID 17456789
- PPARG (peroxisome proliferator activated receptor gamma): CollecTRI, ExTRI, NTNU.Curated, SIGNOR; PMID 21846906, 22395773
